MMP24
Type: protein
Organism: Homo sapiens
Identifier: Q9Y5R2
Protein name: Matrix metalloproteinase-24

Targets:
- MMP24 up-regulates ECM_disassembly (phenotype) (indirect). PMID 17318226
- MMP24 down-regulates ECM (stimulus) (indirect). PMID 17318226